4-Cholesten-7alpha,12alpha-diol-3-one (cpd17480) in ModelSEED biochemistry

formula C27H44O3, charge 0

Formed in:
- NADPH + O2 + H+ + 7alpha-Hydroxycholest-4-en-3-one <=> H2O + NADP + 4-Cholesten-7alpha,12alpha-diol-3-one (rxn14052)
- NADP + 7alpha,12alpha-Dihydroxy-5beta-cholestan-3-one <=> NADPH + H+ + 4-Cholesten-7alpha,12alpha-diol-3-one (rxn14092)
Consumed in:
- AH2 + 4-Cholesten-7alpha,12alpha-diol-3-one <=> 7alpha,12alpha-Dihydroxy-5alpha-cholestan-3-one + A (rxn13992)